An enzyme class
Reactions measured:
- Pyruvate + Propanal <-> 4-Hydroxy-2-oxohexanoate

EC 4.1.3.43, 4-hydroxy-2-oxohexanoate aldolase (SABIO-RK enzyme)
Other names: EC Classification 4.1.3.43
Class: Lyases > Carbon-carbon lyases > Oxo-acid-lyases